ureidoglycolate lyase activity enabled by ugl Drer
GO-CAM causal activity model. Organism: Danio rerio.

Activities:
1. activity of ugl [direct assay: PMID 37043529]
   part of: glyoxylate cycle [PMID 37043529]

2. activity of ugl [direct assay: PMID 37043529]
   part of: not tricarboxylic acid cycle [PMID 37043529]

3. ureidoglycolate lyase activity, enabled by ugl [direct assay: PMID 37043529]

4. not malate synthase activity, enabled by ugl [direct assay: PMID 37043529]

Gene products: ugl